EHMT2
Organism: Homo sapiens
Modification: acetylation
Protein name: Histone-lysine N-methyltransferase EHMT2

Substrates and sites (the sources may list a subunit or partner of the modifying enzyme):
1. DNMT1: Lys1117 [dbPTM; PMID 16916647, 19608861, 21947282]